Reaction class: C1b-C1x:C2b+*-*+C1z:C1b-C1x; C1b-C1x:C2b+*-*+C1z:C1b-C1x; C1z-C1z:O2x+*-*+C1y:C1a+C1a+C1y-C1a+C1a+C1y; C2b-C1x:C1b+*-*+C2y:C2c-C1z; C2b-C1y:*-C1z:C1b+C2c-C1x+C1z; C2b-C1y:*-C1z:C1b+C2c-C1x+C1z; C2b-C2y:*-C2y:C1b+C2c-C1x+C1z; C2b-C2y:C1b+*+*-*+C1x+C2y:C2c-C1z; C2c-C1z:*-C1x:C1a+C1a+C2b-C1a+C1a+C1x; C2c-C1z:*-C1x:C1a+C1b+C2b-C1a+C1x+C2y; C2c-C1z:*-C1y:C1a+C1b+C2b-C1a+C1x+C1y; C2c-C1z:*-C1z:C1a+C1b+C2b-C1a+C1x+C1y; C2c-C1z:*-C1z:C1a+C1b+C2b-C1a+C1x+C2y; O2x-O1a:C1z-*:C1y-C1y
KEGG reaction class RC02720 (atom-type changes at the reaction centre, the different atoms and the matched atoms)

## Substrate-product pairs
- (S)-2,3-Epoxysqualene / delta-Amyrin

## Reactions
- (S)-2,3-Epoxysqualene <=> delta-Amyrin (R09915)
